midbrain-hindbrain boundary development enabled by foxl2a (D. rerio)
GO-CAM causal activity model. Organism: Danio rerio.

Activities:
1. activity of foxl2a [mutant phenotype: PMID 36341978]
   is causally upstream of or within fourth ventricle development [mutant phenotype: PMID 36341978]

2. activity of foxl2b [mutant phenotype: PMID 36341978]
   is causally upstream of or within fourth ventricle development [mutant phenotype: PMID 36341978]

3. activity of foxl2a [genetic interaction, mutant phenotype: PMID 36341978]
   is causally upstream of or within midbrain-hindbrain boundary development [genetic interaction, mutant phenotype: PMID 36341978]

4. activity of foxl2b [genetic interaction: PMID 36341978]
   is causally upstream of or within midbrain-hindbrain boundary development [genetic interaction: PMID 36341978]

Gene products: foxl2a, foxl2b